EC 5.1.1.3: glutamate racemase (BRENDA) (part 5 of 7)
Reaction: L-glutamate = D-glutamate

kcat (continued):
- 780 s-1 for D-glutamate (recombinant wild type enzyme, reactions are conducted at 25°C in the assay mixture that contains 5 mM NAD+, 2.5 mM ADP, 50 mM CHES buffer (pH 9.2), 0.65 mM iodonitrotetrazolium chloride, 37.5 units/ml L-glutamate dehydrogenase, 2 units/ml diaphorase, and 0.05 mM D-glutamate); Bacillus anthracis [Mehboob 2009]
- 7980 s-1 for D-glutamate (mutant R214A/K106A, reactions are conducted at 25°C in the assay mixture that contains 5 mM NAD+, 2.5 mM ADP, 50 mM CHES buffer (pH 9.2), 0.65 mM iodonitrotetrazolium chloride, 37.5 units/ml L-glutamate dehydrogenase, 2 units/ml diaphorase, and 0.05 mM D-glutamate); Bacillus anthracis [Mehboob 2009]
- 8.3 s-1 for D-glutamate (His-tagged recombinant BsGR, in potassium phosphate buffer (10 mM, pH 8.0)); Bacillus subtilis [Potrykus 2009]
- 8.5 s-1 for L-glutamate; Staphylococcus aureus [Lundqvist 2007]
- 87 s-1 for L-glutamate (wild type enzyme, 50 mM boric acid, 100 mM KCl, 0.2 mM dithiothreitol, pH 8.0, at 25°C in the presence of 0.22 microM glutamate racemase); Bacillus subtilis [Spies 2009]

kcat/KM:
- 0.0031 mM-1 s-1 for D-glutamate (recombinant wild type enzyme, reactions are conducted at 25°C in the assay mixture that contains 5 mM NAD+, 2.5 mM ADP, 50 mM CHES buffer (pH 9.2), 0.65 mM iodonitrotetrazolium chloride, 37.5 units/ml L-glutamate dehydrogenase, 2 units/ml diaphorase, and 0.05 mM D-glutamate); Bacillus anthracis [Mehboob 2009]
- 0.0035 mM-1 s-1 for D-glutamate (mutant K106A, reactions are conducted at 25°C in the assay mixture that contains 5 mM NAD+, 2.5 mM ADP, 50 mM CHES buffer (pH 9.2), 0.65 mM iodonitrotetrazolium chloride, 37.5 units/ml L-glutamate dehydrogenase, 2 units/ml diaphorase, and 0.05 mM D-glutamate); Bacillus anthracis [Mehboob 2009]
- 0.0045 mM-1 s-1 for L-glutamate (mutant Q86A, in 10 mM potassium phosphate (pH 8.2) and 0.2 mM dithiothreitol); Bacillus anthracis [Mehboob 2009]
- 0.0053 mM-1 s-1 for L-glutamate (recombinant wild type enzyme, in 10 mM potassium phosphate (pH 8.2) and 0.2 mM dithiothreitol); Bacillus anthracis [Mehboob 2009]
- 0.0056 mM-1 s-1 for L-glutamate (mutant K106A, in 10 mM potassium phosphate (pH 8.2) and 0.2 mM dithiothreitol); Bacillus anthracis [Mehboob 2009]
- 0.0059 mM-1 s-1 for D-glutamate (mutant Y221A, reactions are conducted at 25°C in the assay mixture that contains 5 mM NAD+, 2.5 mM ADP, 50 mM CHES buffer (pH 9.2), 0.65 mM iodonitrotetrazolium chloride, 37.5 units/ml L-glutamate dehydrogenase, 2 units/ml diaphorase, and 0.05 mM D-glutamate); Bacillus anthracis [Mehboob 2009]
- 0.006 mM-1 s-1 for D-glutamate (mutant Q86A, reactions are conducted at 25°C in the assay mixture that contains 5 mM NAD+, 2.5 mM ADP, 50 mM CHES buffer (pH 9.2), 0.65 mM iodonitrotetrazolium chloride, 37.5 units/ml L-glutamate dehydrogenase, 2 units/ml diaphorase, and 0.05 mM D-glutamate); Bacillus anthracis [Mehboob 2009]
- 0.0062 mM-1 s-1 for D-glutamate (mutant R214A, reactions are conducted at 25°C in the assay mixture that contains 5 mM NAD+, 2.5 mM ADP, 50 mM CHES buffer (pH 9.2), 0.65 mM iodonitrotetrazolium chloride, 37.5 units/ml L-glutamate dehydrogenase, 2 units/ml diaphorase, and 0.05 mM D-glutamate); Bacillus anthracis [Mehboob 2009]
- 0.007 mM-1 s-1 for L-glutamate (mutant R214A/K106A, in 10 mM potassium phosphate (pH 8.2) and 0.2 mM dithiothreitol); Bacillus anthracis [Mehboob 2009]
- 0.0071 mM-1 s-1 for L-glutamate (mutant Y221A, in 10 mM potassium phosphate (pH 8.2) and 0.2 mM dithiothreitol); Bacillus anthracis [Mehboob 2009]
- 0.0083 mM-1 s-1 for D-glutamate (mutant K29A, reactions are conducted at 25°C in the assay mixture that contains 5 mM NAD+, 2.5 mM ADP, 50 mM CHES buffer (pH 9.2), 0.65 mM iodonitrotetrazolium chloride, 37.5 units/ml L-glutamate dehydrogenase, 2 units/ml diaphorase, and 0.05 mM D-glutamate); Bacillus anthracis [Mehboob 2009]
- 0.0098 mM-1 s-1 for L-glutamate (mutant R214A, in 10 mM potassium phosphate (pH 8.2) and 0.2 mM dithiothreitol); Bacillus anthracis [Mehboob 2009]
- 0.0111 mM-1 s-1 for L-glutamate (mutant P99A, in 10 mM potassium phosphate (pH 8.2) and 0.2 mM dithiothreitol); Bacillus anthracis [Mehboob 2009]
- 0.0118 mM-1 s-1 for L-glutamate (mutant K29A, in 10 mM potassium phosphate (pH 8.2) and 0.2 mM dithiothreitol); Bacillus anthracis [Mehboob 2009]
- 0.0125 mM-1 s-1 for D-glutamate (mutant P99A, reactions are conducted at 25°C in the assay mixture that contains 5 mM NAD+, 2.5 mM ADP, 50 mM CHES buffer (pH 9.2), 0.65 mM iodonitrotetrazolium chloride, 37.5 units/ml L-glutamate dehydrogenase, 2 units/ml diaphorase, and 0.05 mM D-glutamate); Bacillus anthracis [Mehboob 2009]
- 0.0139 mM-1 s-1 for D-glutamate (mutant R214A/K106A, reactions are conducted at 25°C in the assay mixture that contains 5 mM NAD+, 2.5 mM ADP, 50 mM CHES buffer (pH 9.2), 0.65 mM iodonitrotetrazolium chloride, 37.5 units/ml L-glutamate dehydrogenase, 2 units/ml diaphorase, and 0.05 mM D-glutamate); Bacillus anthracis [Mehboob 2009]
- 0.014 mM-1 s-1 for L-glutamate (mutant R25A, in 10 mM potassium phosphate (pH 8.2) and 0.2 mM dithiothreitol); Bacillus anthracis [Mehboob 2009]
- 0.015 mM-1 s-1 for D-glutamate (mutant R25A, reactions are conducted at 25°C in the assay mixture that contains 5 mM NAD+, 2.5 mM ADP, 50 mM CHES buffer (pH 9.2), 0.65 mM iodonitrotetrazolium chloride, 37.5 units/ml L-glutamate dehydrogenase, 2 units/ml diaphorase, and 0.05 mM D-glutamate); Bacillus anthracis [Mehboob 2009]
- 0.021 mM-1 s-1 for L-glutamate (recombinant His-tagged enzyme, pH 8.0, 37°C); Wolbachia pipientis [Ferla 2017]
- 0.09 mM-1 s-1 for L-2-aminoadipic acid (His-tagged recombinant FnGR, in potassium phosphate buffer (10 mM, pH 8.0)); Fusobacterium nucleatum subsp. nucleatum [Potrykus 2009]
- 0.092 mM-1 s-1 for L-glutamate (recombinant His-tagged enzyme, pH 8.0, 37°C, bicine buffer); Thermotoga maritima [Ferla 2017]
- 0.71 mM-1 s-1 for L-glutamate (recombinant His-tagged enzyme, pH 8.0, 70°C, bicine buffer); Thermotoga maritima [Ferla 2017]
- 1.5 mM-1 s-1 for D-glutamate (His-tagged recombinant BsGR mutant V149A, in potassium phosphate buffer (10 mM, pH 8.0)); Bacillus subtilis [Potrykus 2009]
- 1.8 mM-1 s-1 for L-glutamate (His-tagged recombinant BsGR mutant V149A, in potassium phosphate buffer (10 mM, pH 8.0)); Bacillus subtilis [Potrykus 2009]
- 15 mM-1 s-1 for D-glutamate (recombinant FnGR, in potassium phosphate buffer (10 mM, pH 8.0)); Fusobacterium nucleatum subsp. nucleatum [Potrykus 2009]
- 15 mM-1 s-1 for L-glutamate (His-tagged recombinant FnGR, in potassium phosphate buffer (10 mM, pH 8.0)); Fusobacterium nucleatum subsp. nucleatum [Potrykus 2009]
- 17 mM-1 s-1 for L-glutamate (recombinant FnGR, in potassium phosphate buffer (10 mM, pH 8.0)); Fusobacterium nucleatum subsp. nucleatum [Potrykus 2009]
- 3606 mM-1 s-1 for L-glutamate (pH 7.5, 37°C); Lactiplantibacillus plantarum [Boehmer 2013]
- 3646 mM-1 s-1 for D-glutamate (pH 7.5, 37°C); Lactiplantibacillus plantarum [Boehmer 2013]
- 4 mM-1 s-1 for D-glutamate (His-tagged recombinant FnGR, in potassium phosphate buffer (10 mM, pH 8.0)); Fusobacterium nucleatum subsp. nucleatum [Potrykus 2009]
- 4.6 mM-1 s-1 for L-glutamate (His-tagged recombinant BsGR, in potassium phosphate buffer (10 mM, pH 8.0)); Bacillus subtilis [Potrykus 2009]
- 5 mM-1 s-1 for D-glutamate (His-tagged recombinant BsGR, in potassium phosphate buffer (10 mM, pH 8.0)); Bacillus subtilis [Potrykus 2009]
- 6.12 mM-1 s-1 for L-glutamate (pH 7.6, 37°C); Mycobacterium tuberculosis [Prosser 2016]
- 8.4 mM-1 s-1 for D-glutamate (pH 7.6, 37°C); Mycobacterium tuberculosis [Prosser 2016]

Specific activity:
- Escherichia coli MurI is monomeric in solution and shows extremely low intrinsic activity in either direction (symmetrical kinetic profile), but catalytic turnover is upregulated over 1000fold by UDP-MurNAc-Ala, the product of the preceding enzyme in the peptidoglycan biosynthetic pathway; Escherichia coli [Lundqvist 2007]
- computer simulations on a QM/MM (quantum mechanics/molecular mechanics) potential energy surface are carried out to gain insights into the catalytic mechanism of glutamate racemase (MurI). Results suggest at least two possible roles for MurI as a catalyst: (1) to activate the bound substrate by donating a proton to its carboxylate main chain in a step prior to the racemization process and (2) to optimize the differential stabilization of the intermediate relative to the reactant via an intermolecular effect that comes, partly, from a desolvation effect on the reactant in going from water to the enzyme environment and, partly, from a stabilization effect on the intermediate by the enzymatic residues. Thus, the catalytic effect of glutamate racemase is achieved without resorting to covalent bond formation between the enzyme or cofactor and the transition state.; Aquifex pyrophilus [Puig 2006]
- in Bacillus anthracis glutamate racemase is encoded by two genes racE1 and racE2, both enzymes are different in quaternary structure and catalyze the reversible stereoisomerization with similar but not identical kinetic properties; Bacillus anthracis [Dodd 2007]
- it is demonstrated that mycobacterial MurI inhibits DNA gyrase activity. Inhibition is not species-specific as Escherichia coli gyrase is also inhibited but is enzyme-specific as topoisomerase I activity remains unaltered. MurI binds to GyrA subunit of the enzyme leading to a decrease in DNA-binding of the holoenzyme. The sequestration of the gyrase by MurI results in inhibition of all reactions catalysed by DNA gyrase. MurI is thus not a typical potent inhibitor of DNA gyrase and instead its role could be in modulation of the gyrase activity; Mycobacterium tuberculosis [Sengupta 2006]
- polarimetric assay method, protocol for measurement of enzyme activity in 96-well microtiter plates; Limosilactobacillus fermentum [Schonfeld 2004]
- 1.53 µmol/min/mg; Lactiplantibacillus plantarum [Glaser 1970]
- 12 µmol/min/mg (pH 8.0, 30°C); Bacillus subtilis [Taal 2004]
- 158 µmol/min/mg (enzyme from Lactobacillus fermenti); Limosilactobacillus fermentum [Gallo 1993a]
- 161 µmol/min/mg (enzyme expressed in Escherichia coli); Limosilactobacillus fermentum [Gallo 1993a]
- 2.4 µmol/min/mg (purified recombinant enzyme, pH 8.0, 37°C); Burkholderia cenocepacia [Israyilova 2016]
- 2043 µmol/min/mg (purified recombinant enzyme, pH 7.5, 37°C); Lactiplantibacillus plantarum [Boehmer 2013]
- 216 µmol/min/mg; Levilactobacillus brevis [Yagasaki 1995]
- 26 µmol/min/mg; Pediococcus pentosaceus [Nakajima 1986]
- 3 µmol/min/mg (37°C); Mycolicibacterium smegmatis [Sengupta 2008a]
- 42 µmol/min/mg; Bacillus subtilis [Ashiuchi 1998]
- 45.7 µmol/min/mg (pH 8.5); Limosilactobacillus fermentum [Schonfeld 2004]
- 7.7 µmol/min/mg; Limosilactobacillus fermentum [Diven 1969]

Function:
- MurI from Lactobacillus plantarum NC8 seems to exhibit pseudosymmetry for the racemisation of Glu in both directions; Lactiplantibacillus plantarum [Boehmer 2013]
- mechanism of Helicobacter pylori glutamate racemase to generate the thermodynamically unfavorable reverse protonation state of the catalytic residue cysteine required for the proton abstraction from the alpha-carbon of glutamate, molecular dynamics simulations with a molecular mechanics force field along with QM/MM calculations starting from the crystal structure and from different MD snapshot, structural fluctuations of the enzyme-substrate complex, structural analysis of the four transition state structures,overview; Helicobacter pylori [Mixcoha 2012]
- molecular dynamics simulations on the enzyme have suggested particular regions that undergo relatively large changes, both in terms of substrate unbinding, as well as equilibrated enzyme-ligand complexes that show movement relative to one another (i.e., enzyme complexes with different types of active site small molecules equilibrated to distinct conformers); Bacillus subtilis [Dean 2015]
- structure homology modeling, in BcGR, all critical residues for enzymatic activity and substrate recognition are fully conserved within the 2-domain glutamate racemase fold; Burkholderia cenocepacia [Israyilova 2016]
- the mycobacterial MurI dimer is tightly associated, with a KD in the nanomolar range. The enzyme binds D- and L-glutamate specifically, but is inactive in solution unless the dimer interface is mutated. Enzyme structure analysis, active site structure and substrate binding structure, overview; Mycobacterium tuberculosis, Mycolicibacterium smegmatis [Poen 2016]
- the structure of Chlamydia DAP epimerase exhibits significant remodeling in the substrate-binding pocket, overview. DapFCT requires the epimerase active-site cysteines for glutamate racemase activity; Chlamydia trachomatis [Liechti 2018]
- evolution (a large number of Chlamydia species (as well as members of the Planctomycetes-Verrucomicrobiae-Chlamydiae superphylum) possess DapF but lack homologues of MurI. It is likely that DapF is a primordial isomerase that functions as both racemase and epimerase in these organisms, suggesting that specialized D-glutamate racemase enzymes never evolved in these microbes. DapFCT possesses an additional cysteine (C86) that is not highly conserved in other bacterial species); Chlamydia trachomatis [Liechti 2018]
- evolution (several bacteria with reduced genomes lack alr, encoding alanine racemase, but contain metC encoding cystathionine beta-lyase (CBL, EC 4.4.1.13), which, in these organisms, is a multifunctional CBL/ALR. CBL activity is no longer required in these bacteria. Primordial-like enzymes may be an essential part of the adaptive strategy associated with streamlining); Wolbachia pipientis, Thermotoga maritima [Ferla 2017]
- malfunction (inactivation of glutamate racemase eliminates the virulence in Streptococcus mutans, a stable mutant of Streptococcus mutans deficient in glutamate racemase, strain FW1718, is constructed to investigate the impact of murI inactivation on cariogenic virulence in wild-type strain UA159. The murI mutant exhibits an enlarged cell size, longer cell chains, diminished cell-cell aggregation, and altered cell surface ultrastructure compared with the wild-type. Gene murI deficiency weakens acidogenicity, aciduricity, and biofilm formation ability of Streptococcus mutans. The deletion of murI reduces the expression of the acidogenesis-related gene ldh by 44fold. The expression levels of the gene coding for surface protein antigen P (spaP) and the acid-tolerance related gene (atpD) are downregulated by 99%. Expression of comE, comD, gtfB and gtfC genes, related to biofilm formation, are downregulated 8, 43, 85, and 298fold in the murI mutant compared with the wild-type, respectively); Streptococcus mutans serotype c [Zhang 2016]
- malfunction (the racE1 deletion does not affect growth rates, whereas racE2 deletion delays the vegetative growth of Bacillus anthracis following spore germination, producing aberrant cell shapes that can only partially be suppressed with exogenous D-glutamate. Deletion of racE1 or racE2 does not affect the synthesis or stereochemical composition of Bacillus anthracis poly-gamma-D-glutamic acid (PDGA) capsule, and mutants with a deletion of both genes, racE1 and racE2, are not viable); Bacillus anthracis [Oh 2015]
- metabolism (D-glutamate is generated via the racemization of L-glutamate by glutamate racemase (MurI). Chlamydia lacks homologues of MurI. The bifunctional diaminopimelate epimerase (DapF) also synthesizes D-glutamate, EC 5.1.1.3, and catalyzes the final step in the synthesis of meso-diaminopimelate, an amino acid unique to peptidoglycan, EC 5.1.1.7); Chlamydia trachomatis [Liechti 2018]
- metabolism (glutamate racemase racemizes D-glutamate from L-glutamate, a key step in peptidoglycan synthesis); Mycobacterium tuberculosis [Malapati 2018]
- metabolism (several bacteria with reduced genomes lack alr, encoding alanine racemase, but contain metC encoding cystathionine beta-lyase (CBL, EC 4.4.1.13), which, in these organisms, is a multifunctional CBL/ALR. CBL activity is no longer required in these bacteria); Wolbachia pipientis, Thermotoga maritima [Ferla 2017]
- physiological function (D-glutamate is an essential biosynthetic building block of the peptidoglycans that encapsulate the bacterial cell wall); Enterococcus faecalis [Pal 2014]
- physiological function (DapF is a primordial isomerase that functions as both racemase and epimerase in the organism. genetic complementation of an Escherichia coli murI mutant demonstrating that Chlamydia DapF can generate D-glutamate. D-Glu racemase activity is required for synthesizing D-Glu-containing peptidoglycan, DapFCT is also capable of racemizing D-Glu to L-Glu); Chlamydia trachomatis [Liechti 2018]
- physiological function (MurI is essential for growth, and glutamate racemase is the only source of D-glutamate for peptidoglycan synthesis in Mycobacterium smegmatis); Mycolicibacterium smegmatis [Li 2014]
- physiological function (enzyme MurI function is essential for the growth of Mycobacterium tuberculosis cells); Mycobacterium tuberculosis [Morayya 2015]
- physiological function (essential enzyme in peptidoglycan biosynthesis); Helicobacter pylori [De Jonge 2009]
- physiological function (genes racE1 and racE2, encoding two glutamate racemases, are not essential for growth of Bacillus anthracis noncapsulating vaccine strain Sterne and fully virulent, capsulating strain Ames, even in the absence of exogenous D-glutamate. Modeling of Bacillus anthracis, similar to Bacillus subtilis, utilizing two functionally redundant racemase enzymes to synthesize D-glutamic acid for peptidoglycan synthesis); Bacillus anthracis [Oh 2015]
- physiological function (genes racE1 and racE2, encoding two glutamate racemases,are not essential for growth of Bacillus anthracis noncapsulating vaccine strain Sterne and fully virulent, capsulating strain Ames, even in the absence of exogenous D-glutamate. Modeling of Bacillus anthracis, similar to Bacillus subtilis, utilizing two functionally redundant racemase enzymes to synthesize D-glutamic acid for peptidoglycan synthesis); Bacillus anthracis [Oh 2015]
- physiological function (glutamate racemase (GR) catalyzes the cofactor independent stereoinversion of L- to D-glutamate for biosynthesis of bacterial cell walls. Glutamate racemase is a flexible enzyme capable of binding a variety of small molecules both in the active site and at allosteric binding pockets); Bacillus subtilis [Dean 2015]
- physiological function (glutamate racemase (MurI) is an essential enzyme in peptidoglycan biosynthesis); Streptococcus mutans serotype c [Zhang 2016]
- physiological function (glutamate racemase (MurI) is responsible for providing D-glutamate for peptidoglycan biosynthesis in bacteria); Mycobacterium tuberculosis, Mycolicibacterium smegmatis [Poen 2016]
- physiological function (glutamate racemase catalyzes stereoinversion at the Calpha of glutamate and is a source of D-glutamate in bacteria, an essential component of the peptidoglycan layer of the bacterial cell walls); Bacillus subtilis [Whalen 2010]
- physiological function (glutamate racemase is an essential enzyme for the biosynthesis of the bacterial cell wall); Burkholderia cenocepacia [Israyilova 2016]
- physiological function (glutamate racemase provides D-glutamate for the construction of N-acetylglucosamine-N-acetylmuramic acid peptidoglycan subunits assimilated into the bacterial cell wall); Helicobacter pylori [Basarab 2012]
- physiological function (glutamate racemase racemizes D-glutamate from L-glutamate, a key step in peptidoglycan synthesis); Mycobacterium tuberculosis [Malapati 2018]
- physiological function (overexpression of the glutamate racemase gene not only increases the production of poly-gamma-glutamic acid by 22.5% but also increases the proportion of D-glutamate in poly-gamma-glutamic acid from 77 to 85%); Bacillus licheniformis [Jiang 2011]
- physiological function (peptidoglycan biosynthesis); Bacillus subtilis [Spies 2009]
- physiological function (peptidoglycan synthesis); Bacillus subtilis, Fusobacterium nucleatum subsp. nucleatum, Bacillus anthracis [Potrykus 2009, Mehboob 2009, Puig 2009]

Expression:
- the racemase is constitutive and not induced by D-glutamate; Fusobacterium varium [Ramezani 2011]

Localisation:
- inclusion body (the overexpression results in the formation of inclusion bodies, little activity is found in the soluble fraction); Escherichia coli [Ashiuchi 1995]

Source tissue:
- cell culture (highest activity in the early stationary phase of growth); Bacillus subtilis [Ashiuchi 1998]

Variants:
- RacE1 and RacE2 share 51% sequence identity and 67% sequence similarity; Bacillus anthracis [Dodd 2007]
- Tyr53 mutated to the L-(7-hydroxycoumarin-4-yl) ethylglycine (7HC) functional group by site-directed mutagenesis provides ligand-associated fluorescent sensitivity to changes in the local environment (and thus serve as an allosteric reporter), without sacrificing particular contacts with ligands. The placement of the 7HC moiety at the surface of the enzyme, mutant GRY53/7HC mutant, remote from any ligand pockets, places it in a microenvironment where dielectric values are significantly larger, which restricts fluorescence changes to largely water polarization effects. The extraordinary sensitivity of the 7HC moiety within GRY53/7HC, and its incorporation into the dynamic region, provides a valuable experimental probe, quickly identifying a more open and solvated form, which is umwanted for high quality complexation. The GRY53/7HC mutant maintains the same KM value as the wild-type enzyme, but exhibits a 40fold decreased kcat; Bacillus subtilis [Dean 2015]
- disruption of enzyme gene yrpC, no effect on growth or production of poly-gamma-glutamte. Disruption of enzyme gene glr, cells are only viable when an exogenous gene copy is present on a plasmid. Glr gene product is responsible for supply of D-glutamate both to the synthesis of peptidoglycan and poly-gamma-glutamate; Bacillus subtilis [Kada 2004]
- enzyme knockout mutants, gene racE is essential for growth in rich medium but dispensable for growth in minimal medium. YrpC gene is expressed only in minimal medium. Neither gene is required for synthesis of poly-gamma-DL-glutamate. RacE or yrpC mutant cells accumulate signifcant amounts of D- but not L-glutamate. RacE/yrpC double mutant shows severely impaired D-amino acid utilization; Bacillus subtilis [Kimura 2004]
- gene murI deletion in the chromosome, phenotype. In the absence of MurI, no other proteins are able to complement its function in the cell, method, overview; Mycobacterium tuberculosis [Morayya 2015]
- generation of a DELTAmurI strain of Mycobacterium smegmatis, the deletion of the murI gene can be achieved only in minimal medium supplemented with D-glutamate. Gene murI deletion via the gene replacement vector, pKKYL02, temperature-sensitive vector propagation and allelic exchange mutagenesis. Phenotype of DELTAmurI mutant strains on solid minimal medium, DELTAmurI mutant cells display a morphology different from the wild-type cells with pear-shaped swellings at their polar ends, overview; Mycolicibacterium smegmatis [Li 2014]
- inactivation of MurI eliminating the virulence in Streptococcus mutans. The length, width and height of strain FW1718 cells are increased by 1.7, 2.6, and 1.7fold, respectively. The murI mutant exhibits an enlarged cell size, longer cell chains, diminished cell-cell aggregation, and altered cell surface ultrastructure compared with the wild-type. Gene murI deficiency weakens acidogenicity, aciduricity, and biofilm formation ability of Streptococcus mutans. The deletion of murI reduces the expression of the acidogenesis-related gene ldh by 44fold. The expression levels of the gene coding for surface protein antigen P (spaP) and the acid-tolerance relatedgene (atpD) are downregulated by 99%. Expression of comE, comD, gtfB and gtfC genes, related to biofilm formation, are downregulated 8, 43, 85, and 298fold in the murI mutant compared with the wild-type, respectively; Streptococcus mutans serotype c [Zhang 2016]
- overexpression in vivo provides resistance to the action of ciprofloxacin; Mycobacterium tuberculosis [Sengupta 2008b]
- site-directed mutagenesis experiments are described demonstrating the participation of Cys96 and Cys208 in the two-base reaction mechanism of the enzyme. The construction of N-terminal-truncated or C-terminal-truncated enzymes shows that the characteristic N-terminal amino acid extension of 20 residues is not involved in its activation by the nucleotide precursor; Escherichia coli [Doublet 1996]
- site-directed mutagenesis of the enzyme's interface affording a soluble and active enzyme; Mycolicibacterium smegmatis [Poen 2016]
- using allelic replacement, chromosomal racE2 is replaced with the spectinomycin resistance gene (aad9) and transduced via bacteriophage CP-51 into Bacillus anthracis strain Sterne, generating strain SYO2 (DELTAracE2::aad9); Bacillus anthracis [Oh 2015]
- with 0.0065 mM UDP-N-acetylmuramoyl-L-Ala added, the N-terminal truncated enzyme displays a loss of more than 80% of the activity compared to the full-length enzyme; Escherichia coli [Ho 1995]
- A151V (production by site-directed mutagenesis, alanine ist essential for activity, mutation of residue 151 located at the entryway to the active site reveals that FnGR is very sensitive to increased steric bulk at this position); Fusobacterium nucleatum subsp. nucleatum [Potrykus 2009]
- A75T (Ki: 0.661 mM (inhibitor: D-glutamate). Turnover number: 1.78/sec (substrate: L-glutamate), 0.065/sec (substrate: D-glutamate). Km: 7.4 mM (substrate: L-glutamate), Km: 0.275 mM (substrate: D-glutamate)); Helicobacter pylori [Lundqvist 2007]
- C184A (mutant C73A and C184A enzymes are inactive as racemases. However they are capable of catalyzing the elimination of HCl from opposite enantiomers of threo-3-chloroglutamic acid, a process that presumably requires only one enzymic base. It appears that Cys73 is responsible for the abstraction of the C-2 hydrogen from R-Glu and Cys184 abstracts the proton from S-glutamate in the racemization reaction of the wild type enzyme); Lactobacillus sp. [Tanner 1993]
- C185A (predicted active site is mutated by site-directed mutagenesis, detectable racemase activity is attenuated by at least 100fold); Bacillus anthracis [Dodd 2007]
- C185S (decrease in racemization activity, mutant retains its gyrase inhibition ability); Mycobacterium tuberculosis [Sengupta 2008b]
- C188A (predicted active site is mutated by site-directed mutagenesis, detectable racemase activity is attenuated by at least 100fold); Bacillus anthracis [Dodd 2007]
- C73A (mutant C73A and C184A enzymes are inactive as racemases. However they are capable of catalyzing the elimination of HCl from opposite enantiomers of threo-3-chloroglutamic acid, a process that presumably requires only one enzymic base. It appears that Cys73 is responsible for the abstraction of the C-2 hydrogen from R-Glu and Cys184 abstracts the proton from S-glutamate in the racemization reaction of the wild type enzyme); Lactobacillus sp. [Tanner 1993]
- C74A (predicted active site is mutated by site-directed mutagenesis, detectable racemase activity is attenuated by at least 100fold); Bacillus anthracis [Dodd 2007]
- C75S (decrease in racemization activity, mutant retains its gyrase inhibition ability); Mycobacterium tuberculosis [Sengupta 2008b]
- C75SC185S (less than 10% of wild-type activity, mutant retains its gyrase inhibition ability); Mycobacterium tuberculosis [Sengupta 2008b]
- C77A (predicted active site is mutated by site-directed mutagenesis, detectable racemase activity is attenuated by at least 100fold); Bacillus anthracis [Dodd 2007]
- D10N (1015fold decrease of turnover number for L-glutamate compared to wild-type enzyme, 3.9fold increase in Km-value for L-glutamate compared to wild-type enzyme. 1079fold decrease of turnover number for D-glutamate compared to wild-type enzyme, 4.6fold increase in Km-value for D-glutamate compared to wild-type enzyme); Limosilactobacillus fermentum [Glavas 2001]
- D26R/R105A/G194E (site-directed mutagenesis, mutation of the interface affording a soluble and active enzyme); Mycobacterium tuberculosis [Poen 2016]

References:
[Diven 1969] Diven, W.F. Studies on amino acid racemase. II. Purification and properties of the glutamate racemase from Lactobacillus fermenti (1969), Biochim. Biophys. Acta, 191, 702-706.
[Glaser 1970] Glaser, L. Glutamic acid racemase (Lactobacillus plantarum) (1970), Methods Enzymol., 17A, 873-877.
[Nakajima 1986] Nakajima, N.; Tanizawa, K.; Tanaka, H.; Soda, K. Cloning and expression in Escherichia coli of the glutamate racemase gene from Pediococcus pentosaceus (1986), Agric. Biol. Chem., 50, 2823-2830.
[Doublet 1996] Doublet, P.; van Heijenoort, J.; Mengin-Lecreulx, D. Regulation of the glutamate racemase of Escherichia coli investigated by site-directed mutagenesis (1996), Microb. Drug Resist., 2, 43-49.
[Yagasaki 1995] Yagasaki, M.; Iwata, K.; Ishino, S.; Azuma, M.; Ozaki, A. Cloning, purification, and properties of a cofactor-independent glutamate racemase from Lactobacillus brevis ATCC 8287 (1995), Biosci. Biotechnol. Biochem., 59, 610-614.
[Gallo 1993a] Gallo, K.A.; Knowles, J.R. Purification, cloning, and cofactor independence of glutamate racemase from Lactobacillus (1993), Biochemistry, 32, 3981-3990.
[Ashiuchi 1998] Ashiuchi, M.; Tani, K.; Soda, K.; Misono, H. Properties of glutamate racemase from Bacillus subtilis IFO 3336 producing poly-gamma-glutamate (1998), J. Biochem., 123, 1156-1163.
[Ashiuchi 1995] Ashiuchi, M.; Yoshimura, T.; Kitamura, T.; Kawara, Y.; Nagai, J.; Gorlatov, S.; Esaki, N.; Soda, K. In vivo effect of GroESL on the folding of glutamate racemase of Escherichia coli (1995), J. Biochem., 117, 495-498.
[Ho 1995] Ho, H.T.; Falk, P.J.; Ervin, K.M.; Krishnan, B.S.; Discotto, L.F.; Dougherty, T.L.; Pucci, M.J. UDP-N-acetylmuramyl-L-alanine functions as an activator in the regulation of the Escherichia coli glutamate racemase activity (1995), Biochemistry, 34, 2464-2470.
[Tanner 1993] Tanner, M.E.; Gallo, K.A.; Knowles, J.R. Isotope effects and the identification of catalytic residues in the reaction catalyzed by glutamate racemase (1993), Biochemistry, 32, 3998-4006.
[Glavas 2001] Glavas, S.; Tanner, M.E. Active site residues of glutamate racemase (2001), Biochemistry, 40, 6199-6204.
[Taal 2004] Taal, M.A.; Sedelnikova, S.E.; Ruzheinikov, S.N.; Baker, P.J.; Rice, D.W. Expression, purification and preliminary X-ray analysis of crystals of Bacillus subtilis glutamate racemase (2004), Acta Crystallogr. Sect. D, 60, 2031-2034.
[Schonfeld 2004] Schonfeld, D.L.; Bornscheuer, U.T. Polarimetric assay for the medium-throughput determination of alpha-amino acid racemase activity (2004), Anal. Chem., 76, 1184-1188.
[Kada 2004] Kada, S.; Nanamiya, H.; Kawamura, F.; Horinouchi, S. Glr, a glutamate racemase, supplies D-glutamate to both peptidoglycan synthesis and poly-gamma-glutamate production in gamma-PGA-producing Bacillus subtilis (2004), FEMS Microbiol. Lett., 236, 13-20.
[Kimura 2004] Kimura, K.; Tran, L.S.; Itoh, Y. Roles and regulation of the glutamate racemase isogenes, racE and yrpC, in Bacillus subtilis (2004), Microbiology, 150, 2911-2920.
[Dodd 2007] Dodd, D.; Reese, J.G.; Louer, C.R.; Ballard, J.D.; Spies, M.A.; Blanke, S.R. Functional comparison of the two Bacillus anthracis glutamate racemases (2007), J. Bacteriol., 189, 5265-5275.
[Puig 2006] Puig, E.; Garcia-Viloca, M.; Gonzalez-Lafont, A.; Lluch, J.M. On the ionization state of the substrate in the active site of glutamate racemase. A QM/MM study about the importance of being zwitterionic (2006), J. Phys. Chem. A, 110, 717-725.
[Lundqvist 2007] Lundqvist, T.; Fisher, S.L.; Kern, G.; Folmer, R.H.; Xue, Y.; Newton, D.T.; Keating, T.A.; Alm, R.A.; de Jonge, B.L. Exploitation of structural and regulatory diversity in glutamate racemases (2007), Nature, 447, 817-822.
[Sengupta 2006] Sengupta, S.; Shah, M.; Nagaraja, V. Glutamate racemase from Mycobacterium tuberculosis inhibits DNA gyrase by affecting its DNA-binding (2006), Nucleic Acids Res., 34, 5567-5576.
[Sengupta 2008a] Sengupta, S.; Nagaraja, V. Inhibition of DNA gyrase activity by Mycobacterium smegmatis MurI (2008), FEMS Microbiol. Lett., 279, 40-47.
[Sengupta 2008b] Sengupta, S.; Ghosh, S.; Nagaraja, V. Moonlighting function of glutamate racemase from Mycobacterium tuberculosis: racemization and DNA gyrase inhibition are two independent activities of the enzyme (2008), Microbiology, 154, 2796-2803.
[De Jonge 2009] De Jonge, B.; Kutschke, A.; Uria-Nickelsen, M.; Kamp, H.; Mills, S. Pyrazolopyrimidinediones are selective agents for Helicobacter pylori that suppress growth through inhibition of glutamate racemase (MurI) (2009), Antimicrob. Agents Chemother., 53, 3331-3336.
[Potrykus 2009] Potrykus, J.; Flemming, J.; Bearne, S. Kinetic characterization and quaternary structure of glutamate racemase from the periodontal anaerobe Fusobacterium nucleatum (2009), Arch. Biochem. Biophys., 491, 16-24.
[Mehboob 2009] Mehboob, S.; Guo, L.; Fu, W.; Mittal, A.; Yau, T.; Truong, K.; Johlfs, M.; Long, F.; Fung, L.; Johnson, M. Glutamate racemase dimerization inhibits dynamic conformational flexibility and reduces catalytic rates (2009), Biochemistry, 48, 7045-7055.
[Puig 2009] Puig, E.; Mixcoha, E.; Garcia-Viloca, M.; González-Lafont, A.; Lluch, J. How the substrate D-glutamate drives the catalytic action of bacillus subtilis glutamate racemase (2009), J. Am. Chem. Soc., 131, 3509-3521.
[Spies 2009] Spies, M.; Reese, J.; Dodd, D.; Pankow, K.; Blanke, S.; Baudry, J. Determinants of catalytic power and ligand binding in glutamate racemase (2009), J. Am. Chem. Soc., 131, 5274-5284.
[Whalen 2010] Whalen, K.L.; Pankow, K.L.; Blanke, S.R.; Spies, M.A. Exploiting enzyme plasticity in virtual screening: high efficiency inhibitors of glutamate racemase (2010), ACS Med. Chem. Lett., 1, 9-13.
[Jiang 2011] Jiang, F.; Qi, G.; Ji, Z.; Zhang, S.; Liu, J.; Ma, X.; Chen, S. Expression of glr gene encoding glutamate racemase in Bacillus licheniformis WX-02 and its regulatory effects on synthesis of poly-gamma-glutamic acid (2011), Biotechnol. Lett., 33, 1837-1840.
[Ramezani 2011] Ramezani, M.; Resmer, K.L.; White, R.L. Glutamate racemization and catabolism in Fusobacterium varium (2011), FEBS J., 278, 2540-2551.
[Basarab 2012] Basarab, G.S.; Hill, P.; Eyermann, C.J.; Gowravaram, M.; Kaeck, H.; Osimoni, E. Design of inhibitors of Helicobacter pylori glutamate racemase as selective antibacterial agents: incorporation of imidazoles onto a core pyrazolopyrimidinedione scaffold to improve bioavailabilty (2012), Bioorg. Med. Chem. Lett., 22, 5600-5607.
[Pal 2014] Pal, M.; Bearne, S.L. Inhibition of glutamate racemase by substrate-product analogues (2014), Bioorg. Med. Chem. Lett., 24, 1432-1436.
[Mixcoha 2012] Mixcoha, E.; Garcia-Viloca, M.; Lluch, J.M.; Gonzalez-Lafont, A. Theoretical analysis of the catalytic mechanism of Helicobacter pylori glutamate racemase (2012), J. Phys. Chem. B, 116, 12406-12414.
[Boehmer 2013] Boehmer, N.; Dautel, A.; Eisele, T.; Fischer, L. Recombinant expression, purification and characterisation of the native glutamate racemase from Lactobacillus plantarum NC8 (2013), Protein Expr. Purif., 88, 54-60.
[Dean 2015] Dean, S.F.; Whalen, K.L.; Spies, M.A. Biosynthesis of a novel glutamate racemase containing a site-specific 7-hydroxycoumarin amino acid enzyme-ligand promiscuity revealed at the atomistic level (2015), ACS Cent. Sci., 1, 364-373 .
[Prosser 2016] Prosser, G.A.; Rodenburg, A.; Khoury, H.; de Chiara, C.; Howell, S.; Snijders, A.P.; de Carvalho, L.P. Glutamate racemase is the primary target of beta-chloro-D-alanine in Mycobacterium tuberculosis (2016), Antimicrob. Agents Chemother., 60, 6091-6099 .
[Poen 2016] Poen, S.; Nakatani, Y.; Opel-Reading, H.K.; Lasse, M.; Dobson, R.C.; Krause, K.L. Exploring the structure of glutamate racemase from Mycobacterium tuberculosis as a template for anti-mycobacterial drug discovery (2016), Biochem. J., 473, 1267-1280 .
[Malapati 2018] Malapati, P.; Krishna, V.S.; Nallangi, R.; Srilakshmi, R.R.; Sriram, D. Identification and development of benzoxazole derivatives as novel bacterial glutamate racemase inhibitors (2018), Eur. J. Med. Chem., 145, 23-34 .
[Morayya 2015] Morayya, S.; Awasthy, D.; Yadav, R.; Ambady, A.; Sharma, U. Revisiting the essentiality of glutamate racemase in Mycobacterium tuberculosis (2015), Gene, 555, 269-276 .
[Li 2014] Li, Y.; Mortuza, R.; Milligan, D.L.; Tran, S.L.; Strych, U.; Cook, G.M.; Krause, K.L. Investigation of the essentiality of glutamate racemase in Mycobacterium smegmatis (2014), J. Bacteriol., 196, 4239-4244 .
[Oh 2015] Oh, S.Y.; Richter, S.G.; Missiakas, D.M.; Schneewind, O. Glutamate racemase mutants of Bacillus anthracis (2015), J. Bacteriol., 197, 1854-1861 .
[Liechti 2018] Liechti, G.; Singh, R.; Rossi, P.; Gray, M.; Adams, N.; Maurelli, A. Chlamydia trachomatis dapF encodes a bifunctional enzyme capable of both D-glutamate racemase and diaminopimelate epimerase activities (2018), mBio, 9, pii: e00204-18 .
[Zhang 2016] Zhang, J.; Liu, J.; Ling, J.; Tong, Z.; Fu, Y.; Liang, M. Inactivation of glutamate racemase (MurI) eliminates virulence in Streptococcus mutans (2016), Microbiol. Res., 186-187, 1-8 .
[Israyilova 2016] Israyilova, A.; Buroni, S.; Forneris, F.; Scoffone, V.C.; Shixaliyev, N.Q.; Riccardi, G.; Chiarelli, L.R. Biochemical characterization of glutamate racemase - a new candidate drug target against Burkholderia cenocepacia infections (2016), PLoS ONE, 11, e0167350 .
[Ferla 2017] Ferla, M.P.; Brewster, J.L.; Hall, K.R.; Evans, G.B.; Patrick, W.M. Primordial-like enzymes from bacteria with reduced genomes (2017), Mol. Microbiol., 105, 508-524 .